A compound

[Properties]
  Formula: C19H24N2O3
  Exact mass: 328.1787
  Mol weight: 328.40

[Classification]
  Phytochemical compounds > Alkaloids > Alkaloids derived from tryptophan and anthranilic acid > Indole alkaloids
  Natural toxins > Phytotoxins > Alkaloids > Indole alkaloids

The compound described above: Gelsedine
KEGG compound C19982
Also called: (Spiro(3H-indole-3,7'(6'H)-(3,) (6)methano(1H)oxepino(4,3-b)pyrrol)-2(1H)-one,) 2'-ethyl-2',3',3'a, 4',8',8'a-hexahydro-1-methoxy-

[Cross-references]
  CAS: 7096-96-0
  PubChem: 135626448
  KNApSAcK: C00025088
